Insights into Salinity Tolerance in Wheat
Insights into Salinity Tolerance in Wheat. Zechao Zhang, et al. Genes (Basel). 2024 May;15(5). PMC11121000, F1

Known salt stress responses and signaling pathways in wheat: (1) the SOS signaling pathway is the most classical signaling pathway under salt stress, which in wheat consists of TaSOS3/TaCBL4, TaSOS2/TaCIPK5 and TaSOS1 [23], and transports Na+ out of the cell by sensing cellular Ca2+ signals. Ca2+ is the second messenger of the cell, and the Ca2+-CBL-CIPK network maintains homeostatic balance in plants, including the antioxidant system and the ABA signaling pathway; (2) the HKT gene family are Na+-selective transporters, TaHKT1;5-D, Nax1 and Nax2 maintain a high K+/Na+ ratio in wheat by limiting Na+ transport into the cell [14], and other channels, including chloride channel proteins, water-selective channel proteins and NSCCs, are also involved in the response of wheat to salt stress; (3) salt stress induces cellular ABA accumulation and the wheat ABA receptor TaPYL5 can regulate ROS homeostasis under abiotic stress through the TaPP2C53/TaSnRK2.1/TaABI1 signaling pathway [24]. The activation of ABA synthesis and signaling pathways enhances the expression of salt-tolerant genes and maintains cellular ion homeostasis. Other hormones such as JA, BR and GA also play important roles; (4) in transcriptional regulation, TaFDL2-1A-TaNCED2/TaSOD1/TaGPX1, TaCDPK-TabZIP60-TaNCED1/TaLEA1 and other pathways respond to salt stress [25] and NAC, MYB, WRKY, AP2/ERF, etc. improve salt tolerance of wheat by regulating the expression of stress-related genes; (5) at the post-transcriptional translation stage, overexpression of TaPUB1/2/3, TaPUB15, TaFBA-2A and TaSDR1 improves salt tolerance in plants, suggesting that wheat may be involved in protein degradation through ubiquitin-mediated pathways [26]; (6) TaATG2/7 was involved in the response of wheat to salt stress, suggesting that salt stress-induced deleterious substances may be degraded by autophagy; and (7) TMKP1 interacts with TMPK3 and TMPK6 in vivo, and TMKP1 overexpression in Arabidopsis under salt stress has a higher germination rate [27], suggesting that wheat MAKP may play an active role in regulating the response of plant cells to salt and osmotic stress

Text mining of the figure suggests these Homo sapiens genes: ATG7, CAT, CLC
